# SRGAP1
Organism: Homo sapiens
Identifier: Q7Z6B7
Protein name: SLIT-ROBO Rho GTPase-activating protein 1

Regulation collected from pathway and interaction resources:
- BMPR1B (Bone morphogenetic protein receptor type-1B) acts on SRGAP1 [HPRD, PhosphoPoint; PMID 15761153]
- AR (Androgen receptor) regulates transcription of SRGAP1 [HTRIdb; PMID 20610535]
- FOXP3 (Forkhead box protein P3) regulates transcription of SRGAP1 [HTRIdb; PMID 20554955]
- hsa-miR-145 targets the mRNA of SRGAP1 [miRTarBase; PMID 21276775, 26026080, 34729245]
- hsa-miR-214 targets the mRNA of SRGAP1 [miRTarBase; PMID 21276775]
- Binding partners, no direction known: CDC42 [HPRD, SPIKE; PMID 11672528, 16189514]; YWHAZ [HINT, IntAct, SPIKE; PMID 15161933, 33961781, 35271311]

Intercellular roles and location: intracellular, intracellular intercellular related, transmembrane